Reaction: N-benzyladenine + 5-phospho-alpha-D-ribose 1-diphosphate = diphosphate + 6-Benzylaminopurine riboside monophosphate
Not balanced or not checked.
Compounds:
- N-benzyladenine (MNXM1101859; chebi:29022), C12H11N5, charge 0, SMILES C1=CC=C(CNC2=NC=NC3=C2N=CN3)C=C1
- 5-phospho-alpha-D-ribose 1-diphosphate (MNXM1104453; chebi:58017), C5H8O14P3, charge -5, SMILES O=P([O-])([O-])OC[C@H]1O[C@H](OP(=O)([O-])OP(=O)([O-])[O-])[C@H](O)[C@@H]1O
- diphosphate (MNXM11; chebi:33019), HO7P2, charge -3, SMILES [H]OP(=O)([O-])OP(=O)([O-])[O-]
- 6-Benzylaminopurine riboside monophosphate (MNXM166623; sabiorkM:20041)

The same reaction in each source database:
- SABIO-RK: 5-Phospho-alpha-D-ribose 1-diphosphate + 6-Benzylaminopurine = Diphosphate + 6-Benzylaminopurine riboside monophosphate

Names: adenine phosphoribosyltransferase
EC numbers: 2.4.2.7 (adenine phosphoribosyltransferase)
Source identifiers: SABIO-RK 14139
MetaNetX MNXR172044
